A compound

[Reactions]
  this compound + NADP+ <=> 3,17-Didehydrostemmadenine + NADPH (R13348, EC 1.5.1.56)
  Stemmadenine + NADP+ <=> this compound + NADPH + H+ (R13349, EC 1.1.1.439)

[Pathways]
  Indole alkaloid biosynthesis (map00901)
  Metabolic pathways (map01100)
  Biosynthesis of secondary metabolites (map01110)

The compound described above: 17-Dehydrostemmadenine
KEGG compound C22937
